Organism: Staphylococcus aureus (strain MSSA476)

Sub-pathway: formate from pyruvate
Step 1 of 1: Formate acetyltransferase, gene pflB (SAS0201), UniProt Q6GCQ0, EC 2.3.1.54
  formate + acetyl-CoA = pyruvate + CoA [RHEA:11844]
  Location: Cytoplasm
  Function: Catalyzes the conversion of pyruvate to formate and acetyl-CoA.

Pathway: pyruvate fermentation (fermentation) in Staphylococcus aureus (strain MSSA476).
